EC 1.16.3.1: ferroxidase (BRENDA) (part 5 of 6)
Reaction: 4 Fe(II) + 4 H+ + O2 = 4 Fe(III) + 2 H2O

Protein in Listeria innocua: studied in [Ilari 2005]; dps (P80725) [Havukainen 2008]
Natural substrates and products in Listeria innocua: enzyme is involved in conferring peroxide tolerance to the bacterium [Ilari 2005]
Metals and ions in Listeria innocua: Iron (12 molecules per dodecamer) [Ilari 2005]; Iron [Havukainen 2008]
Inhibitors (-) in Listeria innocua: terbium (above 0.2 mM, complete abolition of iron binding. Crystal structure of enzyme complex at 2.1 A resolution, terbium binds to the ferroxidase center) [Havukainen 2008]; Zinc (above 0.2 mM, complete abolition of iron binding. Crystal structure of enzyme complex at 1.8 A resolution, zinc binds to the ferroxidase center. Residues H40 and H44 form a zinc-binding site present in all known Streptococcus suis Dpr variants and in Streptococcus pneumoniae, Streptococcus gordonii, and Streptococcus sanguinis Dpr proteins) [Havukainen 2008]
Variants in Listeria innocua: H31G (significant decrease in binding affinity of Fe(II), no altring of the binding stoichiometry. Mutation has little effect on the kinetics of iron uptake and the formation of micelles inside the protein shell) [Ilari 2005]; H31G/H43G (no measurable affinity for binding of Fe(II). Mutation has little effect on the kinetics of iron uptake and the formation of micelles inside the protein shell) [Ilari 2005]; H31G/H43G/D58A (no measurable affinity for binding of Fe(II). Mutation has little effect on the kinetics of iron uptake and the formation of micelles inside the protein shell) [Ilari 2005]; H43G (significant decrease in binding affinity of Fe(II), no altring of the binding stoichiometry. Mutation has little effect on the kinetics of iron uptake and the formation of micelles inside the protein shell) [Ilari 2005]
Crystal structure in Listeria innocua: in complex with zinc and terbium, at 1.8 A and 2.1 A resolution, respectively. Both ions bind to the ferroxidase center in the same location as iron [Havukainen 2008]
Names used in Listeria innocua: Dps [Ilari 2005]; Dps protein [Havukainen 2008]

Protein in Oryza sativa Japonica Group: cultivar Nipponbare [Ai 2020]
Natural substrates and products in Oryza sativa Japonica Group: 4 Fe(II) + 4 H+ + O2 -> 4 Fe(III) + 2 H2O [Ai 2020]
Substrates and products in Oryza sativa Japonica Group: ferrous ammonium sulfate + 4 H+ + O2 -> ? [Ai 2020]
Function in Oryza sativa Japonica Group: malfunction (enzyme knockdown results in adverse effects on Pi translocation, on the relative expression of Cis-NATOsPHO1;2, and on several morphological traits, including root development and yield potential) [Ai 2020]; physiological function (the enzyme functions in the maintenance of phosphate homeostasis and is required for normal growth and development of rice) [Ai 2020]
Expression in Oryza sativa Japonica Group: up-regulated (enzyme expression is induced during phosphate deficiency) [Ai 2020]
Localisation in Oryza sativa Japonica Group: cell wall [Ai 2020]; endoplasmic reticulum [Ai 2020]
Source tissue in Oryza sativa Japonica Group: leaf (high expression in leaf collar) [Ai 2020]; root (highest expression) [Ai 2020]
Subunits in Oryza sativa Japonica Group: x * about 100000, SDS-PAGE [Ai 2020]
Cloning in Oryza sativa Japonica Group: expressed in Nicotiana benthamiana leaves and Saccharomyces cerevisiae strain BY4741 [Ai 2020]
Names used in Oryza sativa Japonica Group: LPR5 [Ai 2020]

Protein in Drosophila melanogaster: studied in [Lang 2012]
Specific activity in Drosophila melanogaster: MCO1 has ferroxidase activity [Lang 2012]
Function in Drosophila melanogaster: malfunction (knockdown of MCO1 is correlated with increased longevity on high-iron food and decreased iron accumulation) [Lang 2012]
Source tissue in Drosophila melanogaster: malpighian tubule [Lang 2012]; midgut (basal surface of midgut) [Lang 2012]
Variants in Drosophila melanogaster: R454A (Arg454 is mutated to Ala in order to reduce proteolytic cleavage) [Lang 2012]
pH optimum in Drosophila melanogaster: 7 (assay at) [Lang 2012]
pH range in Drosophila melanogaster: 6-8 (highest activity) [Lang 2012]
Cloning in Drosophila melanogaster: recombinantly expressed in Sf9 cells using the baculovirus expression system. Recombinant MCO1 is expressed without the von Willebrand factor domains and transmembrane segment, and Arg454 is mutated to alanine to reduce proteolytic cleavage [Lang 2012]
Purification in Drosophila melanogaster: using concanavalin-A-Sepharose and Q-sepharose [Lang 2012]
Names used in Drosophila melanogaster: MCO1 [Lang 2012]; multicopper oxidase-1 [Lang 2012]

Protein in Caretta caretta: turtle [Musci 1990]
Natural substrates and products in Caretta caretta: Fe2+ + H+ + O2 -> Fe3+ + H2O [Musci 1990]
Substrates and products in Caretta caretta: p-phenylenediamine + Fe2+ + O2 -> ? [Musci 1990]
Metals and ions in Caretta caretta: Cu2+ [Musci 1990]
KM in Caretta caretta: 0.019 mM for p-phenylenediamine [Musci 1990]; 0.12 mM for Fe2+ [Musci 1990]; 0.22 mM for p-phenylenediamine [Musci 1990]
Source tissue in Caretta caretta: plasma [Musci 1990]
Molecular weight in Caretta caretta: 145000 Da [Musci 1990]
Stability in Caretta caretta: unusually resistant to aging and proteolysis [Musci 1990]
Storage in Caretta caretta: -20°C, 3 months [Musci 1990]

Protein in Pyrococcus furiosus: studied in [Honarmand Ebrahimi 2010]
Natural substrates and products in Pyrococcus furiosus: 4 Fe2+ + 4 H+ + O2 -> 4 Fe3+ + 2 H2O [Honarmand Ebrahimi 2010]
Substrates and products in Pyrococcus furiosus: competitive binding with Zn2+ [Honarmand Ebrahimi 2010]
Metals and ions in Pyrococcus furiosus: also other oxoanions, besides phosphate and vanadate, increase the oxidation rate of iron [Honarmand Ebrahimi 2010]; phosphate (phosphate does not affect the oxidation rate of the first 48 Fe(II) per ferritin aerobically added to apoferritin. But, it does increase the iron-oxidation rate of subsequent additions of 48 Fe(II) per ferritin by a factor of 6. Phosphate increases the oxidation rate of iron) [Honarmand Ebrahimi 2010]; vanadate (increases the oxidation rate of iron) [Honarmand Ebrahimi 2010]
KM in Pyrococcus furiosus: steady-state kinetics of iron mineralization and of Fe(II) oxidation and thermodynamics, overview [Honarmand Ebrahimi 2010]
Function in Pyrococcus furiosus: structure of the diiron binding site of ferritin, overview [Honarmand Ebrahimi 2010]; physiological function (ferritin is a ubiquitous iron-storage protein that has 24 subunits. Each subunit of ferritins that exhibit high Fe2+ oxidation rates has a diiron binding site, the socalled ferroxidase center. The role of the ferroxidase center appears to be essential for the iron-oxidation catalysis of ferritins) [Honarmand Ebrahimi 2010]
pH optimum in Pyrococcus furiosus: 7 (assay at) [Honarmand Ebrahimi 2010]
Temperature optimum in Pyrococcus furiosus: 22-25 °C (assay at) [Honarmand Ebrahimi 2010]

Protein in Pseudomonas aeruginosa: studied in [Ruvinsky 2014]
Natural substrates and products in Pseudomonas aeruginosa: 4 Fe(II) + 4 H+ + O2 -> 4 Fe(III) + 2 H2O [Ruvinsky 2014]
KM in Pseudomonas aeruginosa: network-weaving algorithm that passes threads of an allosteric network through highly correlated residues using hierarchical clustering, the residue-residue correlations are calculated, modeling, overview. The ferritin structures evolved in a way to limit the influence of functionally unrelated events in the cytoplasm on the allosteric network to maintain stability of the translocation mechanisms, allosteric mechanisms observed among homologous proteins, overview [Ruvinsky 2014]
Function in Pseudomonas aeruginosa: evolution (the ferritin (Ftn) and bacterioferritin (Bfr) proteins of the ferritin-like superfamily constitute a prime example of a remarkable combination of evolutionary conserved iron uptake and release processes that are integrated with a variety in iron translocation mechanisms. Ftns and Bfrs have a highly conserved architecture) [Ruvinsky 2014]; physiological function (ferritin and ferritin-like molecules (Bfr and bacterial Ftn) are supramolecular assemblies built from 24 subunits into a nearly spherical architecture with a hollow core where up to 4000 iron ions can be stored as a ferric mineral that is protected from indiscriminant cellular reducing agents. The enzymes possess an integrated ferroxidase activity, EC 1.16.3.1. Network-weaving algorithm that passes threads of an allosteric network through highly correlated residues using hierarchical clustering, the residue-residue correlations are calculated, modeling, overview. Each type of ferritin-like molecule has an extended network of highly correlated residues, connecting distant pores and the ferroxidase center. The ferritin structures evolved in a way to limit the influence of functionally unrelated events in the cytoplasm on the allosteric network to maintain stability of the translocation mechanisms. Diversity in mechanisms of iron traffic, overview. It is thought that iron translocation across the ferritin shell requires cooperative motions of residues aligning the path. In the process of iron capture and storage, iron traverses from the ferritin exterior surface to the interior cavity via a ferroxidase center, where soluble Fe2+ is oxidized to Fe3+. A ferroxidase center is located in the middle of each subunit in Bfrs. Release of iron from the ferritin cavity requires reduction of ferric iron in the interior ferritin cavity and egress of ferrous ions via pores in the protein shell. The networks in BfrB and FtnA connect the ferroxidase center with the 4fold pores and B-pores, leaving the 3fold pores unengaged) [Ruvinsky 2014]; physiological function (ferritin and ferritin-like molecules (Bfr and bacterial Ftn) are supramolecular assemblies built from 24 subunits into a nearly spherical architecture with a hollow core where up to 4000 iron ions can be stored as a ferric mineral that is protected from indiscriminant cellular reducing agents. The enzymes possess an integrated ferroxidase activity, EC 1.16.3.1. Network-weaving algorithm that passes threads of an allosteric network through highly correlated residues using hierarchical clustering, the residue-residue correlations are calculated, modeling, overview. Each type of ferritin-like molecule has an extended network of highly correlated residues, connecting distant pores and the ferroxidase center. The ferritin structures evolved in a way to limit the influence of functionally unrelated events in the cytoplasm on the allosteric network to maintain stability of the translocation mechanisms. Diversity in mechanisms of iron traffic, overview. It is thought that iron translocation across the ferritin shell requires cooperative motions of residues aligning the path. In the process of iron capture and storage, iron traverses from the ferritin exterior surface to the interior cavity via a ferroxidase center, where soluble Fe2+ is oxidized to Fe3+. A ferroxidase center is located in the middle of each subunit in bacterial Ftn. Release of iron from the ferritin cavity requires reduction of ferric iron in the interior ferritin cavity and egress of ferrous ions via pores in the protein shell. The networks in BfrB and FtnA connect the ferroxidase center with the 4fold pores and B-pores, leaving the 3fold pores unengaged) [Ruvinsky 2014]
Subunits in Pseudomonas aeruginosa: multimer (Ftns and Bfrs proteins consist of 24 subunits that form a spherical shell, structure analysis and modeling) [Ruvinsky 2014]
Names used in Pseudomonas aeruginosa: bacterial ferritin [Ruvinsky 2014]; bacterioferritin [Ruvinsky 2014]; BfrB [Ruvinsky 2014]; FtnA [Ruvinsky 2014]

Protein in Halobacterium salinarum: B0R7W1 [Zeth 2016]
Natural substrates and products in Halobacterium salinarum: 4 Fe(II) + 4 H+ + O2 -> 4 Fe(III) + 2 H2O [Zeth 2016]
Function in Halobacterium salinarum: the dodecameric Dps protein with an outer particle radius of 8 nm and a storage capacity of about 500 iron atoms. Ferritin can be assembled using six tetramers per cubic face, while Dps complexes are formed through the assembly of six protein dimers on each plane of the cube. Mechanism for ferroxidase-mediated biomineralization, overview [Zeth 2016]; physiological function (ferroxidase-mediated iron oxide biomineralization. The formation of iron-oxo particles in all these compartments requires a series of steps including recruitment of iron, translocation, oxidation, nucleation, and storage, that are mediated by ferroxidase centers. Compartmentalized iron oxide biomineralization yields uniform nanoparticles strictly determined by the sizes of the compartments. Dps, ferritin, and encapsulin all form protein-coated minerals of variable small sizes with similar iron oxide composition) [Zeth 2016]
Subunits in Halobacterium salinarum: dimer (dodecamer or dimer, structure analysis, overview) [Zeth 2016]; dodecamer (dodecamer or dimer, structure analysis, overview) [Zeth 2016]
Crystal structure in Halobacterium salinarum: crystal structure analysis, PDB ID 1TJO [Zeth 2016]
Application in Halobacterium salinarum: biotechnology (compartmentalized iron oxide biomineralization by the enzyme yields uniform nanoparticles strictly determined by the sizes of the compartments, allowing customization for highly diverse nanotechnological applications) [Zeth 2016]
Names used in Halobacterium salinarum: bacterial ferroxidase [Zeth 2016]; DspA [Zeth 2016]; ferritin [Zeth 2016]

Protein in Streptococcus suis: studied in [Havukainen 2008, Haikarainen 2011]
Substrates and products in Streptococcus suis: the divalent metal ions Zn2+, Mn2+, Ni2+, Co2+, and Cu2+ all bind to the ferroxidase center similarly to Fe2+, with moderate affinity, while Mg2+ does not. SsDpr is able to bind various metals as substitutes for iron, enzyme-metal complex structure, overview [Haikarainen 2011]
Metals and ions in Streptococcus suis: Iron [Havukainen 2008]
Inhibitors (-) in Streptococcus suis: Zinc (residues H40 and H44 form a zinc-binding site present in all known Streptococcus suis Dpr variants and in Streptococcus pneumoniae, Streptococcus gordonii, Listeria innocua, and Streptococcus sanguinis Dpr proteins) [Havukainen 2008]
Function in Streptococcus suis: Dps-like, i.e. DNA-binding protein from starved cells-like, proteins belong to the ferritin superfamily. They form 12-mers instead of 24-mers, in contrast to ferritins, and have a different ferroxidase center, and are able to store a smaller amount of about 500 iron atoms in a hollow cavity [Haikarainen 2011]
Variants in Streptococcus suis: D47A (interactions of mutant D74A with various divalent ions compared to the wild-type enzyme, overview) [Haikarainen 2011]
Temperature optimum in Streptococcus suis: 25 °C (assay at) [Haikarainen 2011]
Names used in Streptococcus suis: Dps protein [Havukainen 2008]; Dpr [Haikarainen 2011]; Dps-like peroxide resistance protein [Haikarainen 2011]

Protein in Myxococcus xanthus: encA (Q1D6H4) [Zeth 2016]
Natural substrates and products in Myxococcus xanthus: 4 Fe(II) + 4 H+ + O2 -> 4 Fe(III) + 2 H2O [Zeth 2016]
Function in Myxococcus xanthus: encapsulin A is comprising 180 virus-like structural proteins with an outer diameter of 32 nm. Mechanism for ferroxidase-mediated biomineralization, overview [Zeth 2016]; physiological function (ferroxidase-mediated iron oxide biomineralization. The formation of iron-oxo particles in all these compartments requires a series of steps including recruitment of iron, translocation, oxidation, nucleation, and storage, that are mediated by ferroxidase centers. Compartmentalized iron oxide biomineralization yields uniform nanoparticles strictly determined by the sizes of the compartments. Dps, ferritin, and encapsulin all form protein-coated minerals of variable small sizes with similar iron oxide composition) [Zeth 2016]
Subunits in Myxococcus xanthus: structure analysis, overview [Zeth 2016]
Crystal structure in Myxococcus xanthus: crystal structure analysis, PDB ID 4PT2 [Zeth 2016]
Application in Myxococcus xanthus: biotechnology (compartmentalized iron oxide biomineralization by the enzyme yields uniform nanoparticles strictly determined by the sizes of the compartments, allowing customization for highly diverse nanotechnological applications) [Zeth 2016]
Names used in Myxococcus xanthus: bacterial ferroxidase [Zeth 2016]; EncA [Zeth 2016]; encapsulin A [Zeth 2016]

Protein in Vibrio cholerae: A0A0H3Q5A5 [Zeth 2016]
Natural substrates and products in Vibrio cholerae: 4 Fe(II) + 4 H+ + O2 -> 4 Fe(III) + 2 H2O [Zeth 2016]
Function in Vibrio cholerae: Dps protein structure and mechanism for ferroxidase-mediated biomineralization, overview. Vibrio cholerae Dps (VcDps) and DpsA representing type I and II channels [Zeth 2016]; physiological function (ferroxidase-mediated iron oxide biomineralization. The formation of iron-oxo particles in all these compartments requires a series of steps including recruitment of iron, translocation, oxidation, nucleation, and storage, that are mediated by ferroxidase centers. Compartmentalized iron oxide biomineralization yields uniform nanoparticles strictly determined by the sizes of the compartments. Dps, ferritin, and encapsulin all form protein-coated minerals of variable small sizes with similar iron oxide composition) [Zeth 2016]
Subunits in Vibrio cholerae: dodecamer (structure analysis, overview) [Zeth 2016]
Application in Vibrio cholerae: biotechnology (compartmentalized iron oxide biomineralization by the enzyme yields uniform nanoparticles strictly determined by the sizes of the compartments, allowing customization for highly diverse nanotechnological applications) [Zeth 2016]
Names used in Vibrio cholerae: bacterial ferroxidase [Zeth 2016]; non-specific DNA-binding protein Dps/ferroxidase (UniProt) [Zeth 2016]; VcDps [Zeth 2016]; VCE_000308 (gene name, UniProt) [Zeth 2016]

Protein in Equus sp.: horse [Frieden 1976, Calabrese 1981, Dooley 1981]; studied in [Bakker 1986]
Natural substrates and products in Equus sp.: Fe2+ + H+ + O2 -> Fe3+ + H2O [Frieden 1976, Calabrese 1981, Dooley 1981, Bakker 1986]
Inhibitors (-) in Equus sp.: Zn2+ [Bakker 1986]
Source tissue in Equus sp.: serum [Frieden 1976, Calabrese 1981]
Subunits in Equus sp.: monomer [Frieden 1976, Calabrese 1981, Dooley 1981]
Molecular weight in Equus sp.: 120000 Da [Calabrese 1981]; 130000 Da [Calabrese 1981]
Names used in Equus sp.: apoferritin [Bakker 1986]

Protein in Oryctolagus cuniculus: studied in [Frieden 1976, Calabrese 1981, Dooley 1981, Cenesiz 2008]
Natural substrates and products in Oryctolagus cuniculus: Fe2+ + H+ + O2 -> Fe3+ + H2O [Frieden 1976, Calabrese 1981, Dooley 1981]
Inhibitors (-) in Oryctolagus cuniculus: fluoride (treatment of rabbits with standard common rabbit diet and water ad libitum containing 40 mg fluoride per liter results in significant decrease of ceruloplasmin level in serum by days 35 and 70, with concomitant increase of serum adenosine eaminase and C-reactive protein) [Cenesiz 2008]
Source tissue in Oryctolagus cuniculus: serum [Frieden 1976, Calabrese 1981, Cenesiz 2008]
Subunits in Oryctolagus cuniculus: monomer [Frieden 1976, Calabrese 1981, Dooley 1981]
Molecular weight in Oryctolagus cuniculus: 120000 Da [Calabrese 1981]; 130000 Da [Calabrese 1981]
Application in Oryctolagus cuniculus: medicine (treatment of rabbits with standard common rabbit diet and water ad libitum containing 40 mg fluoride per liter results in significant decrease of ceruloplasmin level in serum by days 35 and 70, with concomitant increase of serum adenosine eaminase and C-reactive protein) [Cenesiz 2008]; nutrition (treatment of rabbits with standard common rabbit diet and water ad libitum containing 40 mg fluoride per liter results in significant decrease of ceruloplasmin level in serum by days 35 and 70, with concomitant increase of serum adenosine eaminase and C-reactive protein) [Cenesiz 2008]

Protein in Bacillus sp. (in: Bacteria): studied in [Butterfield 2013]
Substrates and products in Bacillus sp. (in: Bacteria): 4 Mn(II) + 4 H+ + O2 -> 4 Mn(III) + 2 H2O [Butterfield 2013]; 4 Mn(III) + 4 H+ + O2 -> 4 Mn(IV) + 2 H2O [Butterfield 2013]; Mn oxidation from soluble Mn(II) to Mn(IV) oxides is a two-step reaction catalyzed by an MCO-containing complex [Butterfield 2013]
Cloning in Bacillus sp. (in: Bacteria): the mnxDEFG operon construct is expressed without a tag in Escherichia coli by inducing at 17°C and loading with 2 mM CuSO4 under microaerobic conditions [Butterfield 2013]
Purification in Bacillus sp. (in: Bacteria): using a series of native chromatography steps: hydrophobic interaction, gel filtration, and ion exchange [Butterfield 2013]
Application in Bacillus sp. (in: Bacteria): biotechnology (expression system is developped producing about 2 mg of purified Bacillus sp. strain PL-12 Mn(II) oxidase per liter of Escherichia coli culture in 5 days) [Butterfield 2013]
Names used in Bacillus sp. (in: Bacteria): mnxDEFG [Butterfield 2013]; multicopper oxidase [Butterfield 2013]

Protein in Streptomyces coelicolor: dpsA (Q9R408) [Zeth 2016]
Natural substrates and products in Streptomyces coelicolor: 4 Fe(II) + 4 H+ + O2 -> 4 Fe(III) + 2 H2O [Zeth 2016]
Function in Streptomyces coelicolor: in the dodecameric Dps, translocation position T3 is located at the channel exit where conserved Asp residues narrow the pore diameter significantly, forming a scaffold for tethering ions at the inner wall of the protein. After crossing the constriction zone, three ferroxidase centers are located about 20 A apart and iron can move along negatively charged residues at the inner wall towards the ferroxidase center with high-affinity binding. Mechanism for ferroxidase-mediated biomineralization, overview [Zeth 2016]; physiological function (ferroxidase-mediated iron oxide biomineralization. The formation of iron-oxo particles in all these compartments requires a series of steps including recruitment of iron, translocation, oxidation, nucleation, and storage, that are mediated by ferroxidase centers. Compartmentalized iron oxide biomineralization yields uniform nanoparticles strictly determined by the sizes of the compartments. Dps, ferritin, and encapsulin all form protein-coated minerals of variable small sizes with similar iron oxide composition) [Zeth 2016]
Subunits in Streptomyces coelicolor: dodecamer [Zeth 2016]
Application in Streptomyces coelicolor: biotechnology (compartmentalized iron oxide biomineralization by the enzyme yields uniform nanoparticles strictly determined by the sizes of the compartments, allowing customization for highly diverse nanotechnological applications) [Zeth 2016]
Names used in Streptomyces coelicolor: bacterial ferroxidase [Zeth 2016]; DspA [Zeth 2016]; ferritin [Zeth 2016]

Protein in Thermotoga maritima: enc (Q9WZP2) [Zeth 2016]
Natural substrates and products in Thermotoga maritima: 4 Fe(II) + 4 H+ + O2 -> 4 Fe(III) + 2 H2O [Zeth 2016]
Function in Thermotoga maritima: encapsulin is comprising 60 virus-like structural proteins with an outer diameter of 24 nm. Mechanism for ferroxidase-mediated biomineralization, overview [Zeth 2016]; physiological function (ferroxidase-mediated iron oxide biomineralization. The formation of iron-oxo particles in all these compartments requires a series of steps including recruitment of iron, translocation, oxidation, nucleation, and storage, that are mediated by ferroxidase centers. Compartmentalized iron oxide biomineralization yields uniform nanoparticles strictly determined by the sizes of the compartments. Dps, ferritin, and encapsulin all form protein-coated minerals of variable small sizes with similar iron oxide composition) [Zeth 2016]
Subunits in Thermotoga maritima: structure analysis, overview [Zeth 2016]
Crystal structure in Thermotoga maritima: crystal structure analysis, PDB ID 3DKT [Zeth 2016]
Application in Thermotoga maritima: biotechnology (compartmentalized iron oxide biomineralization by the enzyme yields uniform nanoparticles strictly determined by the sizes of the compartments, allowing customization for highly diverse nanotechnological applications) [Zeth 2016]
Names used in Thermotoga maritima: bacterial ferroxidase [Zeth 2016]; encapsulin [Zeth 2016]

Protein in Microbacterium arborescens: studied in [Zeth 2016]
Natural substrates and products in Microbacterium arborescens: 4 Fe(II) + 4 H+ + O2 -> 4 Fe(III) + 2 H2O [Zeth 2016]
Function in Microbacterium arborescens: Dps protein structure and mechanism for ferroxidase-mediated biomineralization, overview [Zeth 2016]; physiological function (ferroxidase-mediated iron oxide biomineralization. The formation of iron-oxo particles in all these compartments requires a series of steps including recruitment of iron, translocation, oxidation, nucleation, and storage, that are mediated by ferroxidase centers. Compartmentalized iron oxide biomineralization yields uniform nanoparticles strictly determined by the sizes of the compartments. Dps, ferritin, and encapsulin all form protein-coated minerals of variable small sizes with similar iron oxide composition) [Zeth 2016]
Subunits in Microbacterium arborescens: dodecamer (structure analysis, overview) [Zeth 2016]
Application in Microbacterium arborescens: biotechnology (compartmentalized iron oxide biomineralization by the enzyme yields uniform nanoparticles strictly determined by the sizes of the compartments, allowing customization for highly diverse nanotechnological applications) [Zeth 2016]
Names used in Microbacterium arborescens: bacterial ferroxidase [Zeth 2016]; MaDps [Zeth 2016]

Protein in Agaricus bisporus: mushroom [Boyer 1986]
Natural substrates and products in Agaricus bisporus: Fe2+ + H+ + O2 -> Fe3+ + H2O [Boyer 1986]
Substrates and products in Agaricus bisporus: catechol + O2 -> ? (mushroom tyrosinase is able to catalyse the oxidation of Fe2+ to Fe3+) [Boyer 1986]; monophenol + O2 -> catechol + H2O [Boyer 1986]
KM in Agaricus bisporus: 0.125 mM for Fe2+ [Boyer 1986]
Names used in Agaricus bisporus: monophenol-o-monoxygenase [Boyer 1986]; mushroom tyrosinase [Boyer 1986]

Protein in Chlamydomonas reinhardtii: studied in [Chen 2008]; A8IZT9 [Terzulli 2009]
Metals and ions in Chlamydomonas reinhardtii: copper (an InterPro Scan domain search predicted that Fox1 contains six cupredoxin domains) [Terzulli 2009]
Function in Chlamydomonas reinhardtii: physiological function (FOX1 is important for iron uptake in a situation of iron deficiency) [Chen 2008]; physiological function (essential to iron homeostasis in green algae) [Terzulli 2009]
Names used in Chlamydomonas reinhardtii: ferroxidase [Chen 2008, Terzulli 2009]; FOX1 [Chen 2008, Terzulli 2009]

Protein in Rattus norvegicus Sprague-Dawley: Sprague-Dawley [Topham 1975]; studied in [Gray 2009]
Natural substrates and products in Rattus norvegicus Sprague-Dawley: Fe2+ + H+ + O2 -> Fe3+ + H2O [Topham 1975]
Substrates and products in Rattus norvegicus Sprague-Dawley: apotransferrin + Fe2+ -> holotransferrin + ? [Gray 2009]; Fe2+ + H+ + O2 -> Fe3+ + H2O [Gray 2009]

Protein in Streptococcus gordonii / Streptococcus pneumoniae: studied in [Havukainen 2008]
Metals and ions in Streptococcus gordonii / Streptococcus pneumoniae: Iron [Havukainen 2008]
Inhibitors (-) in Streptococcus gordonii / Streptococcus pneumoniae: Zinc (residues H40 and H44 form a zinc-binding site present in all known Streptococcus suis Dpr variants and in Streptococcus pneumoniae, Streptococcus gordonii, Listeria innocua, and Streptococcus sanguinis Dpr proteins) [Havukainen 2008]
Names used in Streptococcus gordonii / Streptococcus pneumoniae: Dps protein [Havukainen 2008]

References:
[Topham 1975] Topham, R.W.; Sung, C.S.; Morgan, F.G.; Prince, W.D.; Jones, S.H. Functional significance of the copper and lipid components of human ferroxidase-II (1975), Arch. Biochem. Biophys., 167, 129-137.
[Frieden 1976] Frieden, E.; Hsieh, H.S. Ceruloplasmin: the copper transport protein with essential oxidase activity (1976), Adv. Enzymol. Relat. Areas Mol. Biol., 44, 187-236.
[Calabrese 1981] Calabrese, L.; Malatesta, F.; Barra, D. Purification and properties of bovine caeruloplasmin (1981), Biochem. J., 199, 667-673.
[Dooley 1981] Dooley, D.M.; Cote, C.E.; Coolbaugh, T.S.; Jenkins, P.L. Characterization of bovine ceruloplasmin (1981), FEBS Lett., 131, 363-365.
[Bakker 1986] Bakker, G.R.; Boyer, R.F. Iron incorporation into apoferritin. The role of apoferritin as a ferroxidase (1986), J. Biol. Chem., 261, 13182-13185.
[Boyer 1986] Boyer, R.F.; Mascotti, D.P.; Schori, B.E. Ferroxidase activity of mushroom tyrosinase (1986), Phytochemistry, 25, 1281-1283.
[Musci 1990] Musci, G.; Carbonaro, M.; Adriani, A.; Lania, A.; Galtieri, A.; Calabrese, L. Unusual stability properties of a reptilian ceruloplasmin (1990), Arch. Biochem. Biophys., 279, 8-13.
[Ilari 2005] Ilari, A.; Latella, M.C.; Ceci, P.; Ribacchi, F.; Su, M.; Giangiacomo, L.; Stefanini, S.; Chasteen, N.D.; Chiancone, E. The unusual intersubunit ferroxidase center of Listeria innocua Dps is required for hydrogen peroxide detoxification but not for iron uptake. A study with site-specific mutants (2005), Biochemistry, 44, 5579-5587.
[Cenesiz 2008] Cenesiz, S.; Yarim, G.F.; Nisbet, C.; Ciftci, G. Effects of fluoride on C-reactive protein, adenosine deaminase, and ceruloplasmin in rabbit sera (2008), Fluoride, 41, 52-56.
[Havukainen 2008] Havukainen, H.; Haataja, S.; Kauko, A.; Pulliainen, A.T.; Salminen, A.; Haikarainen, T.; Finne, J.; Papageorgiou, A.C. Structural basis of the zinc- and terbium-mediated inhibition of ferroxidase activity in Dps ferritin-like proteins (2008), Protein Sci., 17, 1513-1521.
[Gray 2009] Gray, L.W.; Kidane, T.Z.; Nguyen, A.; Akagi, S.; Petrasek, K.; Chu, Y.L.; Cabrera, A.; Kantardjieff, K.; Mason, A.Z.; Linder, M.C. Copper proteins and ferroxidases in human plasma and that of wild-type and ceruloplasmin knockout mice (2009), Biochem. J., 419, 237-245.
[Chen 2008] Chen, J.C.; Hsieh, S.I.; Kropat, J.; Merchant, S.S. A ferroxidase encoded by FOX1 contributes to iron assimilation under conditions of poor iron nutrition in Chlamydomonas (2008), Eukaryot. Cell, 7, 541-545.
[Terzulli 2009] Terzulli, A.J.; Kosman, D.J. The Fox1 ferroxidase of Chlamydomonas reinhardtii: a new multicopper oxidase structural paradigm (2009), J. Biol. Inorg. Chem., 14, 315-325.
[Honarmand Ebrahimi 2010] Honarmand Ebrahimi, K.; Hagedoorn, P.L.; Hagen, W.R. Inhibition and stimulation of formation of the ferroxidase center and the iron core in Pyrococcus furiosus ferritin (2010), J. Biol. Inorg. Chem., 15, 1243-1253.
[Haikarainen 2011] Haikarainen, T.; Thanassoulas, A.; Stavros, P.; Nounesis, G.; Haataja, S.; Papageorgiou, A.C. Structural and thermodynamic characterization of metal ion binding in Streptococcus suis Dpr (2011), J. Mol. Biol., 405, 448-460.
[Lang 2012] Lang, M.; Braun, C.L.; Kanost, M.R.; Gorman, M.J. Multicopper oxidase-1 is a ferroxidase essential for iron homeostasis in Drosophila melanogaster (2012), Proc. Natl. Acad. Sci. USA, 109, 13337-13342.
[Butterfield 2013] Butterfield, C.N.; Soldatova, A.V.; Lee, S.W.; Spiro, T.G.; Tebo, B.M. Mn(II,III) oxidation and MnO2 mineralization by an expressed bacterial multicopper oxidase (2013), Proc. Natl. Acad. Sci. USA, 110, 11731-11735.
[Ruvinsky 2014] Ruvinsky, A.; Vakser, I.; Rivera, M. Local packing modulates diversity of iron pathways and cooperative behavior in eukaryotic and prokaryotic ferritins (2014), J. Chem. Phys., 140, 115104 .
[Zeth 2016] Zeth, K.; Hoiczyk, E.; Okuda, M. Ferroxidase-mediated iron oxide biomineralization novel pathways to multifunctional nanoparticles (2016), Trends Biochem. Sci., 41, 190-203 .
[Ai 2020] Ai, H.; Cao, Y.; Jain, A.; Wang, X.; Hu, Z.; Zhao, G.; Hu, S.; Shen, X.; Yan, Y.; Liu, X.; Sun, Y.; Lan, X.; Xu, G.; Sun, S. The ferroxidase LPR5 functions in the maintenance of phosphate homeostasis and is required for normal growth and development of rice (2020), J. Exp. Bot., 71, 4828-4842.